# Lipid-A-disaccharide synthase (gene LPXB, UniProt Q9ZKY2, HMDBP13740)

Organism: Helicobacter pylori J99
EC: 2.4.1.182
Specific function: Condensation of UDP-2,3-diacylglucosamine and 2,3-diacylglucosamine-1-phosphate to form lipid A disaccharide, a precursor of lipid A, a phosphorylated glycolipid that anchors the lipopolysaccharide to the outer membrane of the cell.
Domains: LpxB (PF02684)

## Associated metabolites
Lipopolysaccharide

## Pathways
lipid IV(A) biosynthesis; Lipopolysaccharide biosynthesis (map00540)

## Gene Ontology
Biological process: lipid A biosynthetic process
Molecular function: lipid-A-disaccharide synthase activity

## References
PMID 9923682